EC 3.4.24.81: ADAM10 endopeptidase (BRENDA) (part 1 of 4)

Vincent, B.; Paitel, E.; Saftig, P.; Frobert, Y.; Hartmann, D.; De Strooper, B.; Grassi, J.; Lopez-Perez, E.; Checler, F. The disintegrins ADAM10 and TACE contribute to the constitutive and phorbol ester-regulated normal cleavage of the cellular prion protein (2001), J. Biol. Chem., 276, 37743-37746.
Organisms: Homo sapiens, Mus musculus
Protein: cell line [Homo sapiens]; mouse cell line [Mus musculus]
Natural substrates and products: cellular prion protein -> N1 fragment + C-terminal fragment (constitutive protein cleavage) [Mus musculus, Homo sapiens]; cellular prion protein -> N1 fragment + C-terminal fragment (knock out line has 51% of reduction in N1 formation) [Mus musculus]
Activators (+): cells overexpressing ADAM10 are not responsive to phorbol ester-induced cleavage, indicating constitutive activity and not Protein kinase C induced activity [Homo sapiens]
Inhibitors (-): BB3103 (0.01 mM inhibitory but not completely) [Homo sapiens, Mus musculus]; serine, thiol and acidic protease inhibitors are not inhibitory [Homo sapiens, Mus musculus]; o-phenanthroline (inhibit activity 0.1 mM) [Homo sapiens, Mus musculus]; TAPI (0.01 mM inhibitory but not completely) [Homo sapiens, Mus musculus]
Localisation: cell associated [Mus musculus, Homo sapiens]
Source tissue: fibroblast cell line (embryonic knock out fibroblast for ADAM10) [Mus musculus]; HEK-293 cell (embryonic wild type cell line and overexpressing ADAM10) [Homo sapiens]; neuronal cell line (TSM1 cell line) [Mus musculus]
Purification: SDS-PAGE [Homo sapiens]
Application: medicine (cleavage by metalloproteinase ADAM10 of PrP cellular protein is constitutive and could inhibit the maintenance of the toxic core of the protein PrP scrapie in spongiform encephalopathies) [Homo sapiens]

Lopez-Perez, E.; Zhang, Y.; Frank, S.J.; Creemers, J.; Seidah, N.; Checler, F. Constitutive a-secretase cleavage of the b-amyloid precursor protein in the furin-deficient LoVo cell line: involvement of the pro-hormone convertase 7 and the disintegrin metalloprotease ADAM10 (2001), J. Neurochem., 76, 1532-1539.
Organisms: Homo sapiens
Natural substrates and products: beta-amyloid precursor protein; comment, then products: LoVo cell line overexpressing ADAM10 secreted a 185% of sAPP-alpha over control values sAPP-alpha fragment + C-terminal fragment
Substrates and products: beta-amyloid precursor protein LoVo cell line overexpressing ADAM10 secreted a 185% of sAPP-alpha over control values; products: sAPP-alpha fragment + C-terminal fragment
Localisation: cell associated
Source tissue: kidney cell line wild type cell line; LoVo cell
Purification: SDS-PAGE
Application: medicine cleavage by ADAM10 of beta-amyloid precursor protein could abolish production of longer peptides and slow down or arrest Alzheimer disease
Organism: cell line

Anders, A.; Gilbert, S.; Garten, W.; Postina, R.; Fahrenholz, F. Regulation of the alpha-secretase ADAM10 by its prodomain and proprotein convertases (2001), FASEB J., 15, 1837-1839.
Organisms: Bos taurus, Homo sapiens
Protein: caw [Bos taurus]; cell line [Homo sapiens]
Natural substrates and products: beta-amyloid precursor protein -> sAPP-alpha fragment + C-terminal fragment [Homo sapiens, Bos taurus]
Inhibitors (-): decanoyl-RVKR-chloromethylketone (0.03 mM of this proprotein convertase inhibitor decreases the formation of the ADAM10 mature form) [Homo sapiens]
Localisation: plasma membrane [Homo sapiens, Bos taurus]
Source tissue: HEK-293 cell [Homo sapiens]; kidney cell line (wild type cell line) [Homo sapiens]; LoVo cell (LoVo cell line does not express furin protease has both the immature and mature form of the enzyme) [Homo sapiens]
Post-translational modification: proteolytic modification (the enzyme has an inactive form that is activated by cleavage) [Bos taurus]
Variants: consensus sequence RKKR mutated for NAQA resulting in no expression of mature protein [Bos taurus]; ADAM10 mutant lacking the prodomain is inactive, the prodomain is probably involved in the maturation of the enzyme [Bos taurus]
Molecular weight: 62000-64000 Da (active form, amino-terminal sequencing) [Bos taurus]
Cloning: expressed in HEK-293 cells [Bos taurus]
Purification: SDS-PAGE [Homo sapiens, Bos taurus]

Lemjabbar, H.; Basbaum, C. Platelet-activating factor receptor and ADAM10 mediate responses to Staphylococcus aureus in epithelial cells (2002), Nat. Med., 8, 41-46.
Organisms: Homo sapiens
Protein: cell line
Natural substrates and products: epithelial growth factor receptor -> ? (activation of the receptor leads to cleavage of transmembrane heparin-binding site by ADAM10 in response to infection by Staphylococcus aureus)
Source tissue: epithelial cell (HM3 cell line)
Application: medicine (ADAM10 participates in the response to infection by Staphylococcus aureus)

Gutwein, P.; Mechtersheimer, S.; Riedle, S.; Stoeck, A.; Gast, D.; Joumaa, S.; Zentgraf, H.; Fogel, M.; Altevogt, P. ADAM10-mediated cleavage of L1 adhesion molecule at the cell surface and in released membrane vesicles (2003), FASEB J., 17, 292-294.
Organisms: Homo sapiens
Protein: cell line
Natural substrates and products: L1 adhesion molecule -> L1-200 fragment + L1-32 fragment + ? (ADAM10 cleaves L1)
Localisation: Golgi apparatus (most of the activity of the enzyme); plasma membrane (some activity found)
Source tissue: kidney cell line (wild type cell line)

Asai, M.; Hattori, C.; Szabo, B.; Sasagawa, N.; Maruyama, K.; Tanuma, S.I.; Ishiura, S. Putative function of ADAM9, ADAM10, and ADAM17 as APP alpha-secretase (2003), Biochem. Biophys. Res. Commun., 301, 231-235.
Organisms: Homo sapiens
Protein: cell line
Natural substrates and products: beta-amyloid precursor protein -> sAPP-alpha fragment + C-terminal fragment (A172 cell line has alpha-secretase activity)
Source tissue: A-172 cell (A-172 cell line has potent alpha-secretase activity, higher than HEK-293 cell line); bone marrow (there is expression of the enzyme); brain (there is expression of the enzyme); kidney cell line (there is expression of the enzyme); liver (there is expression of the enzyme); lymph node (there is expression of the enzyme); spleen (there is expression of the enzyme); thymus (there is expression of the enzyme)

Gatta, L.B.; Albertini, A.; Ravid, R.; Finazzi, D. Levels of beta-secretase BACE and alpha-secretase ADAM10 mRNAs in Alzheimer hippocampus (2002), NeuroReport, 13, 2031-2033.
Organisms: Homo sapiens
Source tissue: cerebellum (the expression is increased 2-fold in Alzheimer disease); hippocampus (the expression is increased 2-fold in Alzheimer disease)

Colciaghi, F.; Borroni, B.; Pastorino, L.; Marcello, E.; Zimmermann, M.; Cattabeni, F.; Padovani, A.; Di Luca, M. alpha-secretase ADAM10 as well as aAPPs is reduced in platelets and CSF of Alzheimer Disease patients (2002), Mol. Med., 8, 67-74.
Organisms: Homo sapiens
Natural substrates and products: beta-amyloid precursor protein -> sAPP-alpha fragment + C-terminal fragment (platelet and cerebrospinal fluid have lower levels of alpha-APP in Alzheimer patients)
Source tissue: blood platelet (lower levels of ADAM10 in Alzheimer disease); cerebrospinal fluid
Molecular weight: 68000 Da (SDS-PAGE)
Purification: SDS-PAGE
Application: medicine (reduction of ADAM10 in Alzheimer disease could allow beta-secretase cleavage of amyloid precursor protein)

Yan, Y.; Shirakabe, K.; Werb, Z. The metalloprotease Kuzbanian (ADAM10) mediates the transactivation of EGF receptor by G protein-coupled receptors (2002), J. Cell Biol., 158, 221-226.
Organisms: Chlorocebus aethiops, Homo sapiens
Protein: green monkey cell line [Chlorocebus aethiops]
Source tissue: COS-7 cell (COS7 cell line transfected with ADAM10 produces transactivation of epidermal growth factor receptor) [Chlorocebus aethiops]; PC-3 cell (ADAM10 is necessary for epidermal growth factor receptor transactivation) [Homo sapiens]

Murai, T.; Miyauchi, T.; Yanagida, T.; Sako, Y. Epidermal growth factor-regulated activation of Rac GTPase enhances CD44 cleavage by metalloproteinase disintegrin ADAM10 (2006), Biochem. J., 395, 65-71.
Organisms: Homo sapiens
Localisation: cell surface
Source tissue: glioblastoma cell line (U251MG)
Names used: ADAM10 (a disintegrin and metalloproteinase)

Janes, P.W.; Saha, N.; Barton, W.A.; Kolev, M.V.; Wimmer-Kleikamp, S.H.; Nievergall, E.; Blobel, C.P.; Himanen, J.P.; Lackmann, M.; Nikolov, D.B. Adam meets Eph: an ADAM substrate recognition module acts as a molecular switch for ephrin cleavage in trans (2005), Cell, 123, 291-304.
Organisms: Bos taurus
Substrates and products: ephrin-A2 + H2O -> ?; ephrin-A5 + H2O -> ?
Inhibitors (-): 1,10-phenanthroline (inhibits shedding of Eph-A5)
Localisation: cell surface; membrane
Source tissue: melanoma cell
Crystal structure: hanging-drop vapour diffusion
Cloning: expressed in human embryonic kidney HEK293 cell line
Names used: a disintegrin and metalloprotease 10; ADAM10

McCulloch, D.R.; Akl, P.; Samaratunga, H.; Herington, A.C.; Odorico, D.M. Expression of the disintegrin metalloprotease, ADAM-10, in prostate cancer and its regulation by dihydrotestosterone, insulin-like growth factor I, and epidermal growth factor in the prostate cancer cell model LNCaP (2004), Clin. Cancer Res., 10, 314-323.
Organisms: Homo sapiens
Activators (+): 5alpha-dihydrotestosterone (10 nM, in the presence of 10 or 50 ng/ml insulin-like growth factor, 1.8fold upregulation of the 100-kDa proform and 3 to 4 fold stimulation of the active 60-kDa form); Epidermal growth factor (50 ng/ml, 2fold stimulation of 100-kDa proform and 3fold stimulation of 60-kDa form); insulin-like growth factor I (10 ng/ml or 50 ng/ml, in the presence of 10 nM 5alpha-dihydrotestosterone, 1.8fold upregulation of the 100-kDa proform and 3 to 4fold stimulation of the active 60-kDa form)
Localisation: membrane
Source tissue: prostate cancer cell line (cell line LNCaP, localized to the secretory cells of prostate glands, with additional basal cell expression in benign glands)
Molecular weight: 60000 Da (SDS-PAGE, active form of ADAM-10); 100000 Da (SDS-PAGE, proform of ADAM-10)
Names used: ADAM-10 (disintegrin metalloprotease)

Ludwig, A.; Hundhausen, C.; Lambert, M.H.; Broadway, N.; Andrews, R.C.; Bickett, D.M.; Leesnitzer, M.A.; Becherer, J.D. Metalloproteinase inhibitors for the disintegrin-like metalloproteinases ADAM10 and ADAM17 that differentially block constitutive and phorbol ester-inducible shedding of cell surface molecules (2005), Comb. Chem. High Throughput Screen., 8, 161-171.
Organisms: Homo sapiens
Substrates and products: beta-amyloid precursor protein + H2O -> sAPP-alpha fragment of beta-amyloid precursor protein + C-terminal fragment of beta-amyloid precursor protein; biotin-SPLAQAVRSSSRTPS-NH2 + H2O -> ?
Inhibitors (-): ((2R,3S)-3-(formyl-hydroxyamino)-2-(3-phenyl-1-propyl)butanoic acid)[(1S)-2,2-dimethyl-1-methylcarbamoyl-1-propyl]amide (compound GI254023X, IC50: 5.3)
Localisation: cell surface
Names used: ADAM10; transmembrane metzinkin-protease of the a disintegrin and metalloproteinase family-10

Asayesh, A.; Alanentalo, T.; Khoo, N.K.; Ahlgren, U. Developmental expression of metalloproteases ADAM 9, 10, and 17 becomes restricted to divergent pancreatic compartments (2005), Dev. Dyn., 232, 1105-1114.
Organisms: Mus musculus
Protein: females from strain C57B1/6 and males from strain CBA
Localisation: cell surface
Source tissue: pancreatic duct (acinar cell during embryogenesis, endocrinic cell and exocrinic cell in adult)
Names used: a disintegrin and metalloprotease 10; ADAM10

Reiss, K.; Maretzky, T.; Ludwig, A.; Tousseyn, T.; de Strooper, B.; Hartmann, D.; Saftig, P. ADAM10 cleavage of N-cadherin and regulation of cell-cell adhesion and beta-catenin nuclear signalling (2005), EMBO J., 24, 742-752.
Organisms: Mus musculus
Substrates and products: neuronal cadherin + H2O -> ? (product: 40 kDa C-terminal fragment + N-terminal 95 kDa fragment)
Localisation: cell surface
Source tissue: fibroblast; neuronal cell
Names used: ADAM10 (a disintegrin and metalloproteinase)

Allinson, T.M.; Parkin, E.T.; Condon, T.P.; Schwager, S.L.; Sturrock, E.D.; Turner, A.J.; Hooper, N.M. The role of ADAM10 and ADAM17 in the ectodomain shedding of angiotensin converting enzyme and the amyloid precursor protein (2004), Eur. J. Biochem., 271, 2539-2547.
Organisms: Homo sapiens
Substrates and products: beta-amyloid precursor protein + H2O -> sAPP-alpha fragment + C-terminal fragment
Activators (+): 4-aminophenylmercuric acetate does not stimulate the shedding of beta-amyloid precursor protein
Specific activity: ADAM10 does not cleave angiotensin-converting enzyme
Source tissue: SH-SY5Y cell
Names used: ADAM10

Sanderson, M.P.; Erickson, S.N.; Gough, P.J.; Garton, K.J.; Wille, P.T.; Raines, E.W.; Dunbar, A.J.; Dempsey, P.J. ADAM10 mediates ectodomain shedding of the betacellulin precursor activated by p-aminophenylmercuric acetate and extracellular calcium influx (2005), J. Biol. Chem., 280, 1826-1837.
Organisms: Mus musculus
Substrates and products: betacellulin precursor + H2O -> ? (product: one major (26-28 kDa) soluble form + two minor (20 and 15 kDa) soluble forms + cellular remnant lacking the ectodomain (12 kDa))
Activators (+): (4-aminophenyl)mercuric acetate; A23187 (calcium ionophore); no activation by 0.1 M phorbol 12-myristate 13-acetate
Inhibitors (-): (2S)-N4-hydroxy-N1-[(1S)-1-(1H-indol-3-ylmethyl)-2-(methylamino)-2-oxoethyl]-2-isobutylsuccinamide (GM6001, 0.05 mM); rottlerin (protein kinase Cdelta inhibitor causes a dramatic decrease in the activation of pro-BTC shedding by calcium ionophore A23187); tissue inhibitor of metalloproteases 1 (500 nM TIMP-1); tissue inhibitor of metalloproteases 3 (500 nM TIMP-3)
Source tissue: fibroblast; stomach (stomach epithelial cell)
Names used: ADAM10

Obregon, D.F.; Rezai-Zadeh, K.; Bai, Y.; Sun, N.; Hou, H.; Ehrhart, J.; Zeng, J.; Mori, T.; Arendash, G.W.; Shytle, D.; Town, T.; Tan, J. ADAM10 activation is required for green tea (-)-epigallocatechin-3-gallate-induced a-secretase cleavage of amyloid precursor protein (2006), J. Biol. Chem., 281, 16419-16427.
Organisms: Mus musculus
Substrates and products: beta-amyloid precursor protein + H2O -> sAPP-alpha fragment + C-terminal fragment
Source tissue: microglia; neuronal cell
Molecular weight: 60000 Da (SDS-PAGE, mature active form of ADAM10)
Application: medicine (pharmacotherapeutic target for the treatment of cerebral amyloidosis in Alzheimer disease)
Names used: ADAM10

Reiss, K.; Maretzky, T.; Haas, I.G.; Schulte, M.; Ludwig, A.; Frank, M.; Saftig, P. Regulated ADAM10-dependent ectodomain shedding of gamma-protocadherin C3 modulates cell-cell adhesion (2006), J. Biol. Chem., 281, 21735-21744.
Organisms: Mus musculus
Substrates and products: gamma-protocadherin C3 + H2O -> 25-kDa C-terminal fragment of gamma-protocadherin C3 + ?; neuronal cadherin + H2O -> ?
Activators (+): alpha-amino-3-hydroxy-5-methylisoxazole-4-propionic acid hydrate; no increase in the amount of gamma-Protocadherin C3 25-kDa C-terminal fragment was observed when the ADAM10 inhibitor GI254023X is added to the cells prior to PMA stimulation
Source tissue: embryo; fibroblast; neuronal cell
Names used: ADAM10 (a disintegrin and metalloprotease)

Zimmermann, M.; Gardoni, F.; Marcello, E.; Colciaghi, F.; Borroni, B.; Padovani, A.; Cattabeni, F.; Di Luca, M. Acetylcholinesterase inhibitors increase ADAM10 activity by promoting its trafficking in neuroblastoma cell lines (2004), J. Neurochem., 90, 1489-1499.
Organisms: Homo sapiens
Substrates and products: beta-amyloid precursor protein + H2O -> sAPP-alpha fragment + C-terminal fragment
Activators (+): donepezil (because donepezil-treated cells show an increase in the metabolic active form of ADAM 10, this suggests that donepezil may cause a direct increase in the level of ADAM 10 in cellular membranes)
Localisation: membrane
Source tissue: neuroblastoma cell (strain SH-SY5Y)
Molecular weight: 68000 Da (SDS-PAGE, metabolically active form of ADAM 10); 85000 Da (SDS-PAGE, nonenzymatically active proenzyme of ADAM 10)
Names used: ADAM10

Bandyopadhyay, S.; Hartley, D.M.; Cahill, C.M.; Lahiri, D.K.; Chattopadhyay, N.; Rogers, J.T. Interleukin-1alpha stimulates non-amyloidogenic pathway by alpha-secretase (ADAM-10 and ADAM-17) cleavage of APP in human astrocytic cells involving p38 MAP kinase (2006), J. Neurosci. Res., 84, 106-118.
Organisms: Homo sapiens
Substrates and products: beta-amyloid precursor protein + H2O -> sAPP-alpha fragment + C-terminal fragment
Activators (+): interleukin-1alpha (2 ng/ml stimulates ADAM-10 level 2.1 fold after 16h treatment)
Source tissue: astrocyte (strain U373 MG)
Names used: ADAM-10

Budagian, V.; Bulanova, E.; Orinska, Z.; Duitman, E.; Brandt, K.; Ludwig, A.; Hartmann, D.; Lemke, G.; Saftig, P.; Bulfone-Paus, S. Soluble Axl is generated by ADAM10-dependent cleavage and associates with Gas6 in mouse serum (2005), Mol. Cell. Biol., 25, 9324-9339.
Organisms: Mus musculus
Activators (+): phorbol 12-myristate 13-acetate
Inhibitors (-): (2S)-N4-hydroxy-N1-[(1S)-1-(1H-indol-3-ylmethyl)-2-(methylamino)-2-oxoethyl]-2-isobutylsuccinamide (metalloproteinase inhibitor GM6001 suppresses constitutive AX1 shedding 2.8 and 3.5fold, respectively, and PMA-induced Axl shedding 2.9 and 3.2fold, respectively); GW280264X (i.e. (2R,3S)-3-(formyl-hydroxyamino)-2-2-methyl-1-propyl hexanoic acid [(1S)-5-benzyloxycarbamoylamino-1-(1,3-thiazol-2-ylcarbamoyl)-1-pentyl]amide, potent inhibitor)
Source tissue: fibroblast cell line (L929 and L929R)
Names used: ADAM10 (disintegrin-like metalloproteinase 10)

Anders, L.; Mertins, P.; Lammich, S.; Murgia, M.; Hartmann, D.; Saftig, P.; Haass, C.; Ullrich, A. Furin-, ADAM 10-, and gamma-secretase-mediated cleavage of a receptor tyrosine phosphatase and regulation of beta-catenins transcriptional activity (2006), Mol. Cell. Biol., 26, 3917-3934.
Organisms: Mus musculus
Substrates and products: receptor protein tyrosine phosphatase K + H2O -> ?
Source tissue: fibroblast
Names used: ADAM10

Uemura, K.; Kihara, T.; Kuzuya, A.; Okawa, K.; Nishimoto, T.; Ninomiya, H.; Sugimoto, H.; Kinoshita, A.; Shimohama, S. Characterization of sequential N-cadherin cleavage by ADAM10 and PS1 (2006), Neurosci. Lett., 402, 278-283.
Organisms: Homo sapiens
Substrates and products: neuronal cadherin + H2O -> neuronal cadherin C-terminal fragment + ?
Inhibitors (-): (2S)-N4-hydroxy-N1-[(1S)-1-(1H-indol-3-ylmethyl)-2-(methylamino)-2-oxoethyl]-2-isobutylsuccinamide (GM6001)
Source tissue: neuron
Names used: ADAM10

Maretzky, T.; Reiss, K.; Ludwig, A.; Buchholz, J.; Scholz, F.; Proksch, E.; de Strooper, B.; Hartmann, D.; Saftig, P. ADAM10 mediates E-cadherin shedding and regulates epithelial cell-cell adhesion, migration, and beta-catenin translocation (2005), Proc. Natl. Acad. Sci. USA, 102, 9182-9187.
Organisms: Homo sapiens, Mus musculus
Substrates and products: epithelial cadherin + H2O -> 38-kDa C-terminal fragment + ? [Mus musculus, Homo sapiens]
Activators (+): ionomycin (0.005 mM, strongly increases the generation of epithelial cadherin 38 kDa-C-terminal fragment) [Homo sapiens]; ionomycin (strongly increases the generation of epithelial cadherin 38 kDa-C-terminal fragment) [Mus musculus]; phorbol-12 myristate 13-acetate (clearly enhanced epithelial cadherin shedding) [Mus musculus, Homo sapiens]; staurosporine (strongly increases the generation of epithelial cadherin 38 kDa-C-terminal fragment) [Mus musculus, Homo sapiens]
Inhibitors (-): GI254023X (0.005 mM, with or without 0.001 mM gamma-secretase inhibitor L-685,458) [Homo sapiens]
Source tissue: fibroblast [Mus musculus]; keratinocyte [Mus musculus]; keratinocyte (cell line HaCaT) [Homo sapiens]
Names used: ADAM10 (a disintegrin and metalloprotease) [Mus musculus, Homo sapiens]; kuzbanian [Mus musculus, Homo sapiens]

Schramme, A.; Abdel-Bakky, M.S.; Kaempfer-Kolb, N.; Pfeilschifter, J.; Gutwein, P. The role of CXCL16 and its processing metalloproteinases ADAM10 and ADAM17 in the proliferation and migration of human mesangial cells (2008), Biochem. Biophys. Res. Commun., 370, 311-316.
Organisms: Homo sapiens
Substrates and products: CXCL16 + H2O -> ?
Inhibitors (-): G1254023X (specific inhibitor); GM6001 (specific inhibitor)
Source tissue: glomerulus; mesangial cell
Names used: ADAM10

Ko, S.; Lin, S.; Wong, Y.; Liu, C.; Chang, K.; Liu, T. Increase of disintegrin and metalloprotease 10 (ADAM10) expression in oral squamous cell carcinoma (2007), Cancer Lett., 245, 33-43.
Organisms: Homo sapiens
Substrates and products: beta-amyloid precursor protein + H2O -> sAPP-alpha fragment + C-terminal fragment
Source tissue: oral squamous cell carcinoma cell
Names used: a disintegrin and metalloproteinase 10; ADAM10

Gavert, N.; Sheffer, M.; Raveh, S.; Spaderna, S.; Shtutman, M.; Brabletz, T.; Barany, F.; Paty, P.; Notterman, D.; Domany, E.; Ben-Zeev, A. Expression of L1-CAM and ADAM10 in human colon cancer cells induces metastasis (2007), Cancer Res., 67, 7703-7712.
Organisms: Homo sapiens
Substrates and products: L1-CAM extracellular domain + H2O -> ?
Cloning: expressed in Ls174T human colon cancer cells
Names used: ADAM10

Smith, C.; Halvorsen, B.; Otterdal, K.; Waehre, T.; Yndestad, A.; Fevang, B.; Sandberg, W.J.; Breland, U.M.; Froland, S.S.; Oie, E.; Gullestad, L.; Damas, J.K.; Aukrust, P. High levels and inflammatory effects of soluble CXC ligand 16 (CXCL16) in coronary artery disease: down-regulatory effects of statins (2008), Cardiovasc. Res., 79, 195-203.
Organisms: Homo sapiens
Activators (+): phorbol myristate acetate (100 nM, induces the expression of the highly processed form of ADAM10)
Inhibitors (-): atorvastatin (80mg/day)
Molecular weight: 45000 Da (highly processed mature form, SDS-PAGE); 60000 Da (processed mature form, SDS-PAGE); 85000 Da (precursor, SDS-PAGE)
Names used: a disintegrin and metalloproteinase 10; ADAM10

Schulte, M.; Reiss, K.; Lettau, M.; Maretzky, T.; Ludwig, A.; Hartmann, D.; de Strooper, B.; Janssen, O.; Saftig, P. ADAM10 regulates FasL cell surface expression and modulates FasL-induced cytotoxicity and activation-induced cell death (2007), Cell Death Differ., 14, 1040-1049.
Organisms: Homo sapiens
Substrates and products: Fas ligand + H2O -> soluble Fas ligand ectodomain + ? (transmembrane protein)
Inhibitors (-): AEBSF (0.1 mM); GI254023X (0.005 mM); GM6001 (0.01 mM); GW280264X (0.005 mM); pepstatin A (0.001 mM); TNFalpha protease inhibitor (0.05 mM)
Cloning: expressed in MEF cells and 293-T cells
Names used: a disintegrin and metalloproteinase 10; ADAM10

Conrad, D.H.; Ford, J.W.; Sturgill, J.L.; Gibb, D.R. CD23: an overlooked regulator of allergic disease (2007), Curr. Allergy Asthma Rep., 7, 331-337.
Organisms: Homo sapiens
Substrates and products: CD23 + H2O -> ?
Source tissue: B-lymphocyte
Names used: a disintegrin and metalloproteinase 10; ADAM10; CD23 metalloprotease

Deuss, M.; Reiss, K.; Hartmann, D. Part-time alpha-secretases: the functional biology of ADAM 9, 10 and 17 (2008), Curr. Alzheimer Res., 5, 187-201.
Organisms: Drosophila melanogaster, Mus musculus
Protein: in Drosophila, the ADAM10 orthologue kuzbanian acts act as Notch sheddase [Drosophila melanogaster]
Variants: in ADAM10 deficient mouse embryonic cells the constitutive release of soluble epidermal growth factor and also beta-cellulin is strongly reduced when compared with wild type controls and can be reintroduced by adding of wild type ADAM10. Overexpression of ADAM10 causes an increase in beta-cellulin shedding, whereas the overexpression of catalytically inactive ADAM10 decreases the beta-cellulin shedding [Mus musculus]; the ADAM10 knockout mouse virtually represents a phenocopy of a presenilin 1/presenilin 2 double deficient mouse and thus features many traits attributable to defective Notch signalling [Mus musculus]; the in vivo relevance of the processing of E-cadherin is supported by data from cell extracts from ADAM10 deficient mouse embryos at embryonic day 9.5, indicating that the generation is completely abolished in the knockout mice [Mus musculus]
Application: molecular biology (Kuzbanian, the ADAM10 orthologue in Drosophila melanogaster plays an important role in axon guidance by building a complex with ephrinA2, which is cleaved off from the membrane in a moment of EphA3 receptor binding) [Drosophila melanogaster]
Names used: kuzbanian [Drosophila melanogaster, Mus musculus]

Hakulinen, J.; Keski-Oja, J. ADAM10-mediated release of complement membrane cofactor protein during apoptosis of epithelial cells (2006), J. Biol. Chem., 281, 21369-21376.
Organisms: Homo sapiens
Substrates and products: CD46 + H2O -> sCD46-ectodomain + ?
Inhibitors (-): GM6001 (0.01 mM); not affected by TIMP-2 and calcimycin
Names used: a disintegrin and metalloproteinase 10; ADAM10

Lemieux, G.A.; Blumenkron, F.; Yeung, N.; Zhou, P.; Williams, J.; Grammer, A.C.; Petrovich, R.; Lipsky, P.E.; Moss, M.L.; Werb, Z. The low affinity IgE receptor (CD23) is cleaved by the metalloproteinase ADAM10 (2007), J. Biol. Chem., 282, 14836-14844.
Organisms: Homo sapiens
Substrates and products: 2,4-dinitrophenyl-EVHHQKLVFFAE + H2O -> ?; 2,4-dinitrophenyl-HGDQMAQKSQST + H2O -> ?; 2,4-dinitrophenyl-LPQLENVKGTED + H2O -> ?; 2,4-dinitrophenyl-RAEQQRLKSQDL + H2O -> ?; 2,4-dinitrophenyl-SPLAQAVRSSSR + H2O -> ?; CD23 + H2O -> ?; dabcyl-LAQA(homoPhe)RSC(fluorescein)-NH2 + H2O -> ?
Activators (+): not stimulated by sphingosine 1-phosphate
Inhibitors (-): GM6001 (inhibits 50-60% of CD23 shedding); TAPI-2 (inhibits 70% of CD23 shedding); TIMP-1 (modest inhibitory activity toward CD23 shedding); TIMP-2 (modest inhibitory activity toward CD23 shedding); TIMP-3 (modest inhibitory activity toward CD23 shedding)
Variants: E385A (inactive)
Cloning: expressed in Escherichia coli
Application: medicine (potential therapeutic target for the treatment of allergic diseases)
Names used: a disintegrin and metalloproteinase 10; ADAM10

Moss, M.L.; Bomar, M.; Liu, Q.; Sage, H.; Dempsey, P.; Lenhart, P.M.; Gillispie, P.A.; Stoeck, A.; Wildeboer, D.; Bartsch, J.W.; Palmisano, R.; Zhou, P. The ADAM10 prodomain is a specific inhibitor of ADAM10 proteolytic activity and inhibits cellular shedding events (2007), J. Biol. Chem., 282, 35712-35721.
Organisms: Mus musculus
Substrates and products: beta-amyloid precursor protein + H2O -> sAPP-alpha fragment + C-terminal fragment; betacellulin + H2O -> ?; dabcyl-LAQA(homoPhe)RSC(fluorescein)-NH2 + H2O -> ?
Inhibitors (-): ADAM10 prodomain Pro-A10 WT 23-213 (C-terminal His tag) (48 nM, specific inhibitor); ADAM10 prodomain Pro-A10 WT 23-213 (N-terminal His tag) (75 nM, specific inhibitor); ADAM10 prodomain ProA10 C173S 23-213 (C-terminal His tag) (36 nM, specific inhibitor); ADAM8 prodomain Pro-A8 (25% inhibition at 0.003 mM); GI254023X (specific inhibitor); TACE prodomain Pro-A17 (11% inhibition at 0.0035 mM)
Variants: C173S (mutation does not impair the inhibitory potency of the ADAM10 prodomain against ADAM10)
Cloning: expressed in Escherichia coli BL21(DE3)Star cells
Purification: Ni2+-NTA column chromatography and Superdex-75 gel filtration
Names used: a disintegrin and metalloproteinase 10; ADAM10

Martin, L.; Fluhrer, R.; Reiss, K.; Kremmer, E.; Saftig, P.; Haass, C. Regulated intramembrane proteolysis of Bri2 (Itm2b) by ADAM10 and SPPL2a/SPPL2b (2008), J. Biol. Chem., 283, 1644-1652.
Organisms: Homo sapiens
Substrates and products: beta-amyloid precursor protein + H2O -> sAPP-alpha fragment + C-terminal fragment; Bri2 protein + H2O -> ? (product: the ADAM10 cleavage liberates the BRICHOS domain of Bri2)
Inhibitors (-): GI254023 (0.005 mM); GW280264 (0.005 mM); TAPI-1 (0.05 mM); TAPI-2 (0.05 mM)
Names used: a disintegrin and metalloproteinase 10; ADAM10

Kaczur, V.; Puskas, L.G.; Nagy, Z.U.; Miled, N.; Rebai, A.; Juhasz, F.; Kupihar, Z.; Zvara, A.; Hackler, L.J.; Farid, N.R. Cleavage of human thyrotropin receptor by ADAM10 is regulated by thyrotropin (2007), J. Mol. Recognit., 20, 392-404.
Organisms: Homo sapiens
Protein: ADAM10 (O14672) (precursor)
Substrates and products: thyrotropin receptor + H2O -> ?
Activators (+): thyrotropin (increases dose dependently thyrotropin receptor ectodomain cleavage)
Source tissue: brain; placenta; thyroid gland
Names used: ADAM10

Albrecht, S.; Wang, S.; Holz, A.; Bergter, A.; Paululat, A. The ADAM metalloprotease Kuzbanian is crucial for proper heart formation in Drosophila melanogaster (2006), Mech. Dev., 123, 372-387.
Organisms: Drosophila melanogaster, Drosophila melanogaster Oregon R
Source tissue: embryo [Drosophila melanogaster]
Application: medicine (Kuzbanian is required for pericardial cell and lymph gland development) [Drosophila melanogaster]
Names used: ADAM10 [Drosophila melanogaster]; kuzbanian [Drosophila melanogaster]

Dehmel, T.; Janke, A.; Hartung, H.P.; Goebel, H.H.; Wiendl, H.; Kieseier, B.C. The cell-specific expression of metalloproteinase-disintegrins (ADAMs) in inflammatory myopathies (2007), Neurobiol. Dis., 25, 665-674.
Organisms: Homo sapiens
Source tissue: muscle; myoblast; peripheral blood mononuclear cell
Names used: ADAM10; metalloproteinase-disintegrin

Clement, A.B.; Hanstein, R.; Schroeder, A.; Nagel, H.; Endres, K.; Fahrenholz, F.; Behl, C. Effects of neuron-specific ADAM10 modulation in an in vivo model of acute excitotoxic stress (2008), Neuroscience, 152, 459-468.
Organisms: Mus musculus
Substrates and products: beta-amyloid precursor protein + H2O -> sAPP-alpha fragment + C-terminal fragment
Source tissue: brain
Names used: a disintegrin and metalloproteinase 10; ADAM10

Chen, C.D.; Podvin, S.; Gillespie, E.; Leeman, S.E.; Abraham, C.R. Insulin stimulates the cleavage and release of the extracellular domain of Klotho by ADAM10 and ADAM17 (2007), Proc. Natl. Acad. Sci. USA, 104, 19796-19801.
Organisms: Homo sapiens
Substrates and products: extracellular domain of Klotho + H2O -> 130000 Da Klotho fragment + 68000 Da Klotho fragment
Activators (+): Insulin (0.001 mM, stimulates the cleavage of the extracellular domain of Klotho)
Inhibitors (-): EDTA (10 mM); EGTA (10 mM); TMP-1 and TIMP-2 do not inhibit shedding of Klotho by ADAM10; TAPI-1 (0.05 mM); TIMP-3; Wortmannin
Names used: a disintegrin and metalloproteinase 10; ADAM10

Rapti, M.; Atkinson, S.J.; Lee, M.H.; Trim, A.; Moss, M.; Murphy, G. The isolated N-terminal domains of TIMP-1 and TIMP-3 are insufficient for ADAM10 inhibition (2008), Biochem. J., 411, 433-439.
Organisms: Homo sapiens
Natural substrates and products: TIMP1 and TIMP-3 (tissue inhibitors of metalloproteinase) interact and inhibit ADAM10
Inhibitors (-): TIMP-1 (tissue inhibitors of metalloproteinase 1, it is shown that the N-terminal domain of TIMP-1 is not sufficient for inhibition of ADAM10, 37% of ADAM10-mediated CD44 shedding is observed); TIMP-3 (tissue inhibitors of metalloproteinase 3, it is shown that the N-terminal domain of TIMP-3 is not sufficient for inhibition of ADAM10, 72% of ADAM10-mediated CD44 shedding is observed)
Variants: using siRNA to knockdown ADAM10 in highly invasive glioblastoma cell line U251 it is shown that CD44 shedding is compromised in a dose-dependent manner
Names used: ADAM10